Organism: Homo sapiens
Source: CORUM
Cell line: proliferating FT Jukart cells
Purification: cross-linking study; mass spectrometry studies of complexes
Reference: PMID 29106904

Subunits (4):
- ACTB (actin beta): Actin, cytoplasmic 1
- MARCKSL1 (MARCKS like 1): MARCKS-related protein
- PTMA (prothymosin alpha): Prothymosin alpha
- SET (SET nuclear proto-oncogene): Protein SET

Complex: ProTalpha C2 complex
Synonyms: PTMA-SET-ACTB-MARCKS complex
Functions: cell population proliferation; negative regulation of apoptotic process
